Operon: DNA biosynthesis/heat shock protein (PW001872)

Organism: Escherichia coli K-12 MG1655
Source: ECMDB

Proteins
DNA-directed RNA polymerase subunit alpha (rpoA, b3295, P0A7Z4); DNA-directed RNA polymerase subunit beta (rpoB, b3987, P0A8V2); DNA-directed RNA polymerase subunit beta' (rpoC, b3988, P0A8T7)